MNXR135142: Penicillin amidohydrolase

Reaction: 6-aminopenicillanate (MNXM2495) + Carboxylic acid (MNXM739620) = penam (MNXM73074) + H2O (WATER)
Not balanced or not checked.
Compounds:
- 6-aminopenicillanate (MNXM2495; chebi:57869), C8H12N2O3S, charge 0, SMILES CC1(C)S[C@@H]2[C@H]([NH3+])C(=O)N2[C@H]1C(=O)[O-]
- Carboxylic acid (MNXM739620; seedM:cpd00049), CHO2*, charge 0, SMILES [*]C(=O)O[H]
- penam (MNXM73074; chebi:35991), C5H7NOS, charge 0, SMILES O=C1C[C@H]2SCCN12
- H2O (WATER; mnx:WATER), H2O, charge 0, SMILES [H]O[H]
EC numbers: 3.5.1.11 (penicillin amidase)

The same reaction in each source database:
- ModelSEED rxn06112 (Penicillin amidohydrolase; R02170): H2O + Penam = Carboxylic acid + 6-Aminopenicillanate
